Reaction: L-lysine (MNXM1364268) [side 1] + L-valine (MNXM199) [side 2] + Na(+) (MNXM27) [side 2] = L-lysine (MNXM1364268) [side 2] + L-valine (MNXM199) [side 1] + Na(+) (MNXM27) [side 1]
Mass and charge balanced. Transport between compartments.
Compounds:
- L-lysine (MNXM1364268; chebi:32551), C6H15N2O2, charge 1, SMILES [NH3+]CCCC[C@H]([NH3+])C(=O)[O-]
- L-valine (MNXM199; chebi:57762), C5H11NO2, charge 0, SMILES CC(C)[C@H]([NH3+])C(=O)[O-]
- Na(+) (MNXM27; chebi:29101), Na, charge 1, SMILES [Na+]

The same reaction in each source database:
- BiGG: Sodium [cytosol] + L-Valine [cytosol] + L-Lysine [extracellular] = L-Lysine [cytosol] + Sodium [extracellular] + L-Valine [extracellular]
- VMH: Sodium [extracellular] + L-lysine [cytosol] + L-valine [extracellular] => Sodium [cytosol] + L-lysine [extracellular] + L-valine [cytosol]

Names: Y+LAT2 Utilized transport

Source identifiers: BiGG r1972, VMH r1972
MetaNetX MNXR105883
